FHL2: innate immunity interactions
Curated in InnateDB. Organism: Homo sapiens.

Complex of 4 interactors (physical association). anti tag coimmunoprecipitation, kidney cell line, PMID 19465923
FHL2 interacts with BIN1 (physical association). two hybrid, PMID 10906324
FHL2 interacts with MAPK1 (physical association). pull down, PMID 14729955; affinity chromatography technology, PMID 14729955
FHL2 interacts with SMAD4 (physical association). anti tag coimmunoprecipitation, epithelial cell, embryonic kidney cell line, PMID 19139564; affinity chromatography technology, PMID 19139564
FHL2 physically associates with FHL2 (physical association). two hybrid, PMID 10906324; coimmunoprecipitation, PMID 10906324; affinity chromatography technology, PMID 18255255
FHL2 physically interacts with SMAD2 (physical interaction). pull down, PMID 19139564
FHL2 physically interacts with SMAD3 (physical interaction). pull down, PMID 19139564
ITGA3 interacts with FHL2 (physical association). coimmunoprecipitation, PMID 10906324; two hybrid, PMID 10906324; anti tag coimmunoprecipitation, epithelial cell, embryonic kidney cell line, PMID 10906324; affinity chromatography technology, PMID 10906324
ITGA7 interacts with FHL2 (physical association). coimmunoprecipitation, PMID 10906324; two hybrid, PMID 10906324; anti tag coimmunoprecipitation, epithelial cell, embryonic kidney cell line, PMID 10906324; affinity chromatography technology, PMID 15117962
ITGB1 interacts with FHL2 (physical association). two hybrid, PMID 10906324; anti tag coimmunoprecipitation, epithelial cell, embryonic kidney cell line, PMID 10906324; affinity chromatography technology, PMID 10906324; coimmunoprecipitation, PMID 10906324
ITGB2 interacts with FHL2 (physical association). two hybrid, PMID 10906324; affinity chromatography technology, PMID 10906324
REV1 interacts with FHL2 (physical association). two hybrid, PMID 10906324; anti tag coimmunoprecipitation, epithelial cell, embryonic kidney cell line, PMID 10906324; coimmunoprecipitation, PMID 10906324
SMAD2 interacts with FHL2 (physical association). anti tag coimmunoprecipitation, epithelial cell, embryonic kidney cell line, PMID 19139564; affinity chromatography technology, PMID 19139564
SMAD4 physically interacts with FHL2 (physical interaction). pull down, PMID 19139564